Base-free sugar-phosphate removal via the single-nucleotide replacement pathway
Signed pathway graph from Reactome. Organism: Homo sapiens.

DNA containing an APE1-bound AP site activates or gives rise to (+) APE1-bound DNA strand break containing an incision 5' to an AP site
POL Beta: APE1-bound DNA strand break containing incision 5' to AP site is a complex of APE1-bound DNA strand break containing an incision 5' to an AP site, POLB
Sugar phosphate is released or formed from POLB, POL Beta: APE1-bound DNA strand break containing incision 5' to AP site
POL Beta-bound DNA strand break containing gap left by excised residue is a complex of POL Beta: APE1-bound DNA strand break containing incision 5' to AP site
APEX1 is released or formed from POL Beta: APE1-bound DNA strand break containing incision 5' to AP site
APEX1 activates or gives rise to (+) APE1-bound DNA strand break containing an incision 5' to an AP site

Genes (2): APEX1, POLB